Pathway figure: Normal physiological function and mechanism of Norrin
Paper: Norrin in cancer: from a promising prognostic biomarker to a novel therapeutic target. Jiaqing Zhang, et al. Front Oncol. 2025 Nov 21;15(NA). PMC12678092, F2
Automatic matches of the figure's words to Homo sapiens gene names (unchecked): CTNNB1, LRP5, TSPAN12, FZD4, GNS

Caption: The normal physiological function and mechanism of Norrin. Under physiological conditions, Norrin serves as an endogenous ligand for FZD4, activating canonical Wnt/β-catenin signaling through receptor binding. Upon receptor stimulation, β-catenin accumulation and nuclear translocation occur, following which β-catenin associates with the TCF/LEF transcription factors, forming a functional complex that modulates downstream gene expression. Notably, emerging evidence suggests that Norrin may also perform β-catenin-independent functions through alternative signaling pathways. Importin-α mediates the nuclear translocation of Norrin, which enhances glioblastoma neural stem (GNS) cell proliferation and potentiates Notch signaling activation. This figure was created using BioGDP.com (33)
